A KEGG ortholog group

This ortholog is enterobacterial common antigen flippase.
KEGG ortholog K16693
Symbol: wzxE

Genes in model organisms
Escherichia coli K-12 MG1655: wzxE
